sepiapterin deaminase
Rhea reaction RHEA:14025

Enzyme classification: EC 3.5.4.24, sepiapterin deaminase
Equation: L-sepiapterin + H2O + H(+) = (S)-xanthopterin-B2 + NH4(+)
Participants:
- L-sepiapterin: CHEBI:194527; formula C9H11N5O3, charge 0; SMILES C[C@H](O)C(=O)C1=Nc2c(nc(N)[nH]c2=O)NC1
- H2O [water]: CHEBI:15377; formula H2O, charge 0; SMILES O
- H(+) [hydron]: CHEBI:15378; formula H, charge 1; SMILES [H+]
- (S)-xanthopterin-B2: CHEBI:233231; formula C9H10N4O4, charge 0; SMILES C[C@H](O)C(=O)C1=Nc2c([nH]c(=O)[nH]c2=O)NC1
- NH4(+) [ammonium]: CHEBI:28938; formula H4N, charge 1; SMILES [NH4+]
Reaction SMILES (left to right): C[C@H](O)C(=O)C1=NC2=C(N=C(N)NC2=O)NC1.[H]O[H].[H+]>>C[C@H](O)C(=O)C1=NC2=C(NC1)NC(=O)NC2=O.[H][N+]([H])([H])[H]
Status: approved, chemically balanced.
Gene Ontology function: GO:0050279 sepiapterin deaminase activity
Cross-references: MetaCyc SEPIAPTERIN-DEAMINASE-RXN; KEGG R02974

Enzymes curated in Swiss-Prot (1 proteins, 1 organisms):
- Rhizobium rhizogenes (strain K84 / ATCC BAA-868) (Agrobacterium radiobacter): codAch2, Pterin deaminase (B9J8S0; experimental; PMID:23256477)

Literature: PMID:5572808
